Caption: Putative vasoactive signaling pathways involved in neurovascular coupling. Neuronal activity generates elevation of [Ca2+]i in the astrocytic endfoot, through activation of InsP3R, which activates astrocytic BK channels. BK channel activation leads to the local release of K+ ions from endfeet surrounding cortical blood vessels, which activates Kir channels in arteriolar SMCs. Local concentrations of K+ ions between 3–15 mM increase SMC Kir channel conductance, causing SMC membrane potential hyperpolarization, closing voltage-dependent Ca2+ channels (VDCC), and leading to vasodilation. Higher local concentrations of K+ (e.g. >20 mM) would cause membrane potential depolarization, and vasoconstriction. Through an alternate pathway, increased astrocytic [Ca2+]i is postulated to activate phospholipase A2 (PLA2) to generate arachidonic acid (AA) and subsequently prostaglandin E2 (PGE2) through a cyclooxygenase (COX)-dependent mechanism. Activation of EP receptors by PGE2 would lead to increased cAMP in SMCs, ultimately decreasing SMC [Ca2+]i and generating vasodilation through an as yet unidentified mechanism. Modified from ().
Paper: Astrocytic calcium signaling: the information currency coupling neuronal activity to the cerebral microcirculation. Stephen V. Straub, et al. Trends Cardiovasc Med. ;17(6):183-190. PMC1987323, F2
Pathway figure: Putative vasoactive signaling pathways involved in neurovascular coupling
